A human signalling or metabolic network element (an asterisk marks a variant)

[Definition]
RNA -> (MDA5,ZNFX1) -> MAVS -> TRAF3 -> (TANK+NAP1+SINTBAD) -> (TBK1+IKBKE) -> (IRF7,IRF3) => (IFNA,IFNB1)

[Steps]
1) RNA activates (MDA5,ZNFX1) (IFIH1, ZNFX1).
2) (MDA5,ZNFX1) activates MAVS.
3) MAVS activates TRAF3.
4) TRAF3 activates (TANK+NAP1+SINTBAD) (TANK+AZI2+TBKBP1).
5) (TANK+NAP1+SINTBAD) activates (TBK1+IKBKE).
6) (TBK1+IKBKE) activates (IRF7,IRF3).
7) (IRF7,IRF3) induces expression of (IFNA,IFNB1) (((IFNA1, IFNA2, IFNA4, IFNA5, IFNA6, IFNA7, IFNA8, IFNA10, IFNA13, IFNA14, IFNA16, IFNA17, IFNA21), IFNB1)).

[Metabolites]
- RNA (C00046)

[Genes]
- IFIH1; interferon induced with helicase C domain 1 (GeneID 64135)
- ZNFX1; zinc finger NFX1-type containing 1 (GeneID 57169)
- MAVS; mitochondrial antiviral signaling protein (GeneID 57506)
- TRAF3; TNF receptor associated factor 3 (GeneID 7187)
- TANK; TRAF family member associated NFKB activator (GeneID 10010)
- AZI2; 5-azacytidine induced 2 (GeneID 64343)
- TBKBP1; TBK1 binding protein 1 (GeneID 9755)
- TBK1; TANK binding kinase 1 (GeneID 29110)
- IKBKE; inhibitor of nuclear factor kappa B kinase subunit epsilon (GeneID 9641)
- IRF7; interferon regulatory factor 7 (GeneID 3665)
- IRF3; interferon regulatory factor 3 (GeneID 3661)
- IFNA1; interferon alpha 1 (GeneID 3439)
- IFNA2; interferon alpha 2 (GeneID 3440)
- IFNA4; interferon alpha 4 (GeneID 3441)
- IFNA5; interferon alpha 5 (GeneID 3442)
- IFNA6; interferon alpha 6 (GeneID 3443)
- IFNA7; interferon alpha 7 (GeneID 3444)
- IFNA8; interferon alpha 8 (GeneID 3445)
- IFNA10; interferon alpha 10 (GeneID 3446)
- IFNA13; interferon alpha 13 (GeneID 3447)
- IFNA14; interferon alpha 14 (GeneID 3448)
- IFNA16; interferon alpha 16 (GeneID 3449)
- IFNA17; interferon alpha 17 (GeneID 3451)
- IFNA21; interferon alpha 21 (GeneID 3452)
- IFNB1; interferon beta 1 (GeneID 3456)

Name of this network: MDA5-IRF7/3 signaling pathway
KEGG network element N01308, Homo sapiens
Type: Reference

[Network maps]
- RLR signaling (nt06519)
- SARS coronavirus 2 (SARS-CoV-2) (nt06171)

[Pathways]
- RIG-I-like receptor signaling pathway (hsa04622)

[References]
- Rehwinkel J and Gack MU. RIG-I-like receptors: their regulation and roles in RNA sensing. Nat Rev Immunol 20:537-551 (2020) doi:10.1038/s41577-020-0288-3
- Takeuchi O and Akira S. MDA5/RIG-I and virus recognition. Curr Opin Immunol 20:17-22 (2008) doi:10.1016/j.coi.2008.01.002
- Xie P. TRAF molecules in cell signaling and in human diseases. J Mol Signal 8:7 (2013) doi:10.1186/1750-2187-8-7
- Guillemin A et al. Shaping the Innate Immune Response Through Post-Transcriptional Regulation of Gene Expression Mediated by RNA-Binding Proteins. Front Immunol 12:796012 (2021) doi:10.3389/fimmu.2021.796012
